Pathway figure: Schematic diagram represents prevention of neuronal damage/death by herbal compounds via inhibiting microglial activation through the blockage of related signaling pathway
Paper: Herbal Compounds Play a Role in Neuroprotection through the Inhibition of Microglial Activation. Yan Fu, et al. J Immunol Res. 2018;2018:9348046. PMC5932434, F1

Caption: Schematic diagram represents prevention of neuronal damage/death by herbal compounds via inhibiting microglial activation through the blockage of related signaling pathway. LPS: lipopolysaccharide; Aβ: amyloid beta; MPTP: 1-methyl-4-phenyl-1,2,3,6-tetrahydropyridine; TBI: traumatic brain injury; SAH: subarachnoid hemorrhage; PI3k/AKT: phosphoinositide 3-kinase/protein kinase B; MAPKs: mitogen-activated protein kinases; NF-κB: nuclear factor-kappa B; JAK/STAT: Janus kinase/signal transducers and activators of transcription; NADPH oxidase: nicotinamide adenine dinucleotide phosphate oxidase; ROS: reactive oxygen species.
